Transcription factor: ZBTB44 (zinc finger and BTB domain containing 44)
Species: Homo sapiens
Database: OmniPath curated transcription factor targets

Targets, with the resources that list them (1):
- CDKN2A (cyclin dependent kinase inhibitor 2A): CollecTRI, DoRothEA, HTRI, HTRIdb; PMID 19340300
